MNXR188147: GMP synthase

Reaction: GMP + diphosphate + 2 H(+) + AMP = XMP + ATP + NH4(+)
Mass and charge balanced.
Compounds:
- GMP (MNXM1101285; chebi:58115), C10H12N5O8P, charge -2, SMILES NC1=NC2=C(N=CN2[C@@H]2O[C@H](COP(=O)([O-])[O-])[C@@H](O)[C@H]2O)C(=O)N1
- diphosphate (MNXM11; chebi:33019), HO7P2, charge -3, SMILES [H]OP(=O)([O-])OP(=O)([O-])[O-]
- H(+) (MNXM1; mnx:PROTON), H, charge 1, SMILES [H+]
- AMP (MNXM728294; chebi:456215), C10H12N5O7P, charge -2, SMILES NC1=NC=NC2=C1N=CN2[C@@H]1O[C@H](COP(=O)([O-])[O-])[C@@H](O)[C@H]1O
- XMP (MNXM1104385; chebi:57464), C10H11N4O9P, charge -2, SMILES O=C1NC(=O)C2=C(N1)N([C@@H]1O[C@H](COP(=O)([O-])[O-])[C@@H](O)[C@H]1O)C=N2
- ATP (MNXM3; chebi:30616), C10H12N5O13P3, charge -4, SMILES NC1=NC=NC2=C1N=CN2[C@@H]1O[C@H](COP(=O)([O-])OP(=O)([O-])OP(=O)([O-])[O-])[C@@H](O)[C@H]1O
- NH4(+) (MNXM729302; chebi:28938), H4N, charge 1, SMILES [H][N+]([H])([H])[H]
EC numbers: 6.3.4.1 (Transferred entry: 6.3.5.2); 6.3.5.2 (GMP synthase (glutamine-hydrolyzing))

The same reaction in each source database:
- BiGG GMPS (GMP synthase): AMP C10H12N5O7P + GMP C10H12N5O8P + 2 H+ + Diphosphate = ATP C10H12N5O13P3 + Ammonium + Xanthosine 5'-phosphate
- BiGG GMPSm (GMP synthase, mitochondria): AMP C10H12N5O7P + 4 H+ + Diphosphate + GMP C10H12N5O8P = ATP C10H12N5O13P3 + Ammonium + Xanthosine 5'-phosphate
- KEGG R01230 (xanthosine-5'-phosphate:ammonia ligase (AMP-forming)): ATP + Xanthosine 5'-phosphate + Ammonia <=> AMP + Diphosphate + GMP
- MetaCyc GMP-SYN-NH3-RXN: XMP + ammonia + ATP => GMP + AMP + diphosphate + H+
- Rhea 18301: XMP + NH4(+) + ATP = GMP + AMP + diphosphate + 2 H(+)
- SABIO-RK 191: ATP + NH3 + XMP = Diphosphate + AMP + GMP
- ModelSEED rxn00916 (Xanthosine-5'-phosphate:ammonia ligase (AMP-forming); GMP synthase; GMP synthetase; R01230; XMP aminase; Xanthosine-5'-phosphate--ammonia ligase; guanylate synthetase; xanthosine 5'-monophosphate aminase; xanthosine-5'-phosphate-ammonia ligase; xanthosine-5'-phosphate:ammonia ligase (AMP-forming)): ATP + NH3 + XMP = PPi + AMP + 3 H+ + GMP
- ModelSEED rxn27919 (GMP synthetase; GMP synthase; GMP-SYN-NH3-RXN.m; XMP aminase; Xanthosine-5'-phosphate--ammonia ligase; Xanthosine-5'-phosphate:ammonia ligase (AMP-forming); guanylate synthetase; xanthosine 5'-monophosphate aminase; xanthosine-5'-phosphate-ammonia ligase; xanthosine-5'-phosphate:ammonia ligase (AMP-forming)): ATP + NH3 + XMP = PPi + AMP + 3 H+ + GMP
- ModelSEED rxn30076 (GMP synthase; GMP synthetase; GMPS; XMP aminase; Xanthosine-5'-phosphate--ammonia ligase; Xanthosine-5'-phosphate:ammonia ligase (AMP-forming); guanylate synthetase; xanthosine 5'-monophosphate aminase; xanthosine-5'-phosphate-ammonia ligase; xanthosine-5'-phosphate:ammonia ligase (AMP-forming)): ATP + NH3 + XMP = PPi + AMP + 3 H+ + GMP
- ModelSEED rxn35441 (GMP synthase, mitochondria; GMP synthase; GMP synthetase; R_GMPSm; XMP aminase; Xanthosine-5'-phosphate--ammonia ligase; Xanthosine-5'-phosphate:ammonia ligase (AMP-forming); guanylate synthetase; xanthosine 5'-monophosphate aminase; xanthosine-5'-phosphate-ammonia ligase; xanthosine-5'-phosphate:ammonia ligase (AMP-forming)): ATP + NH3 + XMP = PPi + AMP + 3 H+ + GMP
- VMH r0301: Ammonium + ATP + Xanthosine 5-phosphate => 2 h + AMP + Diphosphate + GMP
